1,4-dimethylbenzene degradation to 4-methylbenzoate

Organisms with evidence: Pseudomonas putida
Source: MetaCyc
The source copy stores no step order; order and directions below are inferred from shared metabolites.

Reaction steps:
1. 1,4-dimethylbenzene + oxygen + 2 reduced ferredoxin [iron-sulfur] cluster + 2 H+ => 4-methylbenzyl alcohol + 2 oxidized ferredoxin [iron-sulfur] cluster + H2O (EC 1.14.15.26; RXN-8579)
   enzyme: p-xylene methyl-monooxygenase [Pseudomonas putida], encoded by xylM (P21395); located in membrane
2. 4-methylbenzyl alcohol + NAD+ => H+ + 4-methylbenzaldehyde + NADH (EC 1.1.1.90; RXN-8581)
   enzyme: 4-methylbenzyl alcohol dehydrogenase [Pseudomonas putida], encoded by xylB (P39849)
3. 4-methylbenzaldehyde + NAD+ + H2O => 4-methylbenzoate + NADH + 2 H+ (EC 1.2.1.28; RXN-8582)
   enzyme: 4-tolualdehyde dehydrogenase [Pseudomonas putida], encoded by xylC (P43503)

Genes (3): xylM, xylB, xylC

Identifier: PWY-5429
Synonyms: p-xylene degradation to p-toluate
Pathway class: Dimethylbenzene Degradation
Expected taxonomic range: Bacteria
Key reactions: p-xylene methyl-monooxygenase
